Cav2 (MGI:MGI:107571)
Organism: Mus musculus
Type: Gene Ontology causal activity model

Annotated activities:
- Cav2 acts causally upstream of or within skeletal muscle fiber development (occurs in skeletal muscle tissue) [mutant phenotype: PMID 17200204]
- Cav2 acts causally upstream of or within basement membrane organization [mutant phenotype: PMID 11884617]
- Cav2 acts causally upstream of or within negative regulation of cell population proliferation [mutant phenotype: PMID 17200204]
- Cav2 acts causally upstream of or within mitochondrion organization (occurs in skeletal muscle tissue) [mutant phenotype: PMID 17200204]
- Cav2 acts causally upstream of or within negative regulation of endothelial cell proliferation [mutant phenotype: PMID 11884617]
- Cav2 acts causally upstream of or within negative regulation of transforming growth factor beta receptor signaling pathway [genetic interaction: PMID 21832243]
- Cav2 acts causally upstream of or within positive regulation of endothelial cell proliferation [genetic interaction: PMID 21832243]
- Cav2 acts causally upstream of or within endocytosis [author statement supported by traceable reference: PMID 10373486]
- Cav2 acts causally upstream of or within endoplasmic reticulum organization (occurs in skeletal muscle tissue) [mutant phenotype: PMID 17200204]
- Cav2 has protein homodimerization activity [sequence orthology: GO_REF:0000008]
Other statements:
- Cav2 (located in acrosomal membrane (part of sperm)) [direct assay: PMID 19144954]
- Cav2 (located in caveola (part of lung)) [direct assay: PMID 11884617]
- Cav2 (located in caveola) [direct assay: PMID 21832243]
- Cav2 (located in cytoplasmic vesicle) [sequence orthology: PMID 22792322]
- Cav2 (located in membrane (part of macrophage)) [direct assay: PMID 11316799]
- Cav2 (located in plasma membrane (part of endocardial lining)) [direct assay: PMID 12138167]
- Cav2 (located in plasma membrane (part of heart; part of endothelial cell)) [direct assay: PMID 12138167]
- Cav2 (located in plasma membrane) [sequence orthology: GO_REF:0000008]
- Cav2 (located in plasma membrane) [sequence orthology: PMID 15788404]
- Cav2 (part of caveolar macromolecular signaling complex) [direct assay: PMID 11884617]
- Cav2 (part of protein-containing complex) [sequence orthology: PMID 24013648]